Comprehensive high-resolution multiple-reaction monitoring mass spectrometry for targeted eicosanoid assays
Comprehensive high-resolution multiple-reaction monitoring mass spectrometry for targeted eicosanoid assays. Carlos Artério Sorgi, et al. Sci Data. 2018;5:180167. PMC6103261, F1

The enzymes involved in eicosanoid biosynthesis were in green and orange arrows indicated the catabolism pathway. Major metabolites (Blue) derived from those metabolic pathways are included in the MRMHR quantitation assay. The non-stable intermediated metabolites (Red) were not included in the method.

Automatic matches of the figure's words to Homo sapiens gene names (unchecked): PC, MT-CO1, LTB, LTA
